IL-6 signaling pathway(JAK1 JAK2 STAT3) ( IL-6 signaling(JAK1 JAK2 STAT3) )

Organism: Homo sapiens
Source: INOH (Pathway Commons 12) MI0017658

PMID: 12773095, 12040185, 9716487, 7772277

Steps in order:

1. Binding
Equation: IL-6R alpha [integral component of plasma membrane] + IL-6 [extracellular] + gp130 [integral component of plasma membrane] + gp130 [integral component of plasma membrane] -> JAK1:IL-6R:JAK2:IL-6 [plasma membrane]
Where:
  IL-6R alpha: any of IL6R
  IL-6: any of IL6
  gp130: any of IL6ST
  JAK1:IL-6R:JAK2:IL-6 = complex of IL-6, JAK1:IL-6R:JAK2 {form 1}
  JAK1:IL-6R:JAK2 {form 1} = complex of JAK1, JAK2, IL-6R {form 4}
  JAK1: any of JAK1
  JAK2: any of JAK2
  IL-6R {form 4} = complex of gp130, gp130, IL-6R alpha
PMID: 9716487, 12773095, 12040185
Leads to: step 2

2. Autophosphorylation
Equation: JAK1 + JAK2 -> JAK1_p {phosphorylated} + JAK2_p {phosphorylated}
Location: plasma membrane (extrinsic to internal side of plasma membrane)
Where:
  JAK1_p: any of JAK1
  JAK2_p: any of JAK2
PMID: 12773095, 12040185, 9287210, 15561601
Leads to: step 3

3. Phosphorylation
Equation: gp130 + gp130 -> gp130_p {phosphorylated at 915, phosphorylated at 905, phosphorylated at 814, phosphorylated at 767, phosphorylated at 759} + gp130_p {phosphorylated at 915, phosphorylated at 905, phosphorylated at 814, phosphorylated at 767, phosphorylated at 759}
Location: integral component of plasma membrane
Catalysed by: JAK2_p {phosphorylated} [plasma membrane (extrinsic to internal side of plasma membrane)] | JAK1_p {phosphorylated} [plasma membrane (extrinsic to internal side of plasma membrane)]
Where:
  gp130_p: any of IL6ST
PMID: 12773095
Leads to: step 4

4. Binding
Equation: STAT3 [cytosol] + gp130_p {phosphorylated at 814, phosphorylated at 767, phosphorylated at 759, phosphorylated at 915, phosphorylated at 905} [integral component of plasma membrane] -> JAK1:IL-6R:JAK2:STAT3 {form 1} [plasma membrane]
Where:
  STAT3: any of STAT3
  JAK1:IL-6R:JAK2:STAT3 {form 1} = complex of JAK1_p {phosphorylated}, JAK2_p {phosphorylated}, IL-6R {form 5}, STAT3
  IL-6R {form 5} = complex of gp130_p {phosphorylated at 905, phosphorylated at 915, phosphorylated at 814, phosphorylated at 767, phosphorylated at 759}, IL-6R alpha, gp130_p {phosphorylated at 915, phosphorylated at 905, phosphorylated at 814, phosphorylated at 767, phosphorylated at 759}
PMID: 12773095, 12040185
Leads to: step 5

5. Phosphorylation
Equation: STAT3 -> STAT3_p {phosphorylated at 705}
Location: plasma membrane (extrinsic to internal side of plasma membrane)
Catalysed by: JAK1_p {phosphorylated} | JAK2_p {phosphorylated}
Where:
  STAT3_p: any of STAT3
PMID: 9716487, 12773095
Leads to: step 6

6. Dissociation
Equation: JAK1:IL-6R:JAK2:STAT3 {form 2} [plasma membrane] -> STAT3_p {phosphorylated at 705} [cytosol] + JAK1:IL-6R:JAK2 {form 2} [plasma membrane]
Where:
  JAK1:IL-6R:JAK2:STAT3 {form 2} = complex of JAK1_p {phosphorylated}, STAT3_p {phosphorylated at 705}, JAK2_p {phosphorylated}, IL-6R {form 2}
  IL-6R {form 2} = complex of IL-6R alpha, gp130_p {phosphorylated at 915, phosphorylated at 905, phosphorylated at 814, phosphorylated at 767, phosphorylated at 759}, gp130_p {phosphorylated at 915, phosphorylated at 905, phosphorylated at 814, phosphorylated at 767, phosphorylated at 759}
  JAK1:IL-6R:JAK2 {form 2} = complex of JAK1_p {phosphorylated}, IL-6R {form 2}, JAK2_p {phosphorylated}
PMID: 9716487
Leads to: step 7

7. Binding
Equation: STAT3_p {phosphorylated at 705} + STAT3_p {phosphorylated at 705} -> STAT3 homodimer
Location: cytosol
Where:
  STAT3 homodimer = complex of STAT3_p {phosphorylated at 705}, STAT3_p {phosphorylated at 705}
PMID: 12040185
Leads to: step 8

8. Translocation
Equation: STAT3 homodimer [cytosol] -> STAT3 homodimer [nucleus]
PMID: 12040185
Leads to: step 9, step 10

9. Binding
Equation: STAT3 homodimer [nucleus] + SIE (IGS_0000019) (DNA) [chromatin] -> STAT3 homodimer:SIE [nucleus]
Where:
  STAT3 homodimer:SIE = complex of STAT3 homodimer, SIE (IGS_0000019) (DNA)
PMID: 12040185

10. Binding
Equation: STAT3 homodimer [nucleus] + GAS (IGS_0000018) (DNA) [chromatin] -> STAT3 homodimer:GAS [nucleus]
Where:
  STAT3 homodimer:GAS = complex of STAT3 homodimer, GAS (IGS_0000018) (DNA)
PMID: 12040185

Members (8): IGS_0000018, IGS_0000019, IL6, IL6R, IL6ST, JAK1, JAK2, STAT3